A KEGG ortholog group

[Reactions catalysed]
Putrescine + Oxygen + H2O <=> 4-Aminobutyraldehyde + Ammonia + Hydrogen peroxide (R01151)

[Pathways]
Arginine and proline metabolism (map00330)
Metabolic pathways (map01100)

[Functional classification]
Enzymes > 1. Oxidoreductases > 1.4  Acting on the CH-NH2 group of donors > 1.4.3  With oxygen as acceptor > 1.4.3.10  this ortholog

The ortholog described above: putrescine oxidase
KEGG ortholog K03343
Symbol: puo
EC: 1.4.3.10

[Cross-references]
GO: 0050232
